L-Kynurenine (cpd00275) in ModelSEED biochemistry

formula C10H12N2O3, charge 0, mass 208.0; SMILES Nc1ccccc1C(=O)C[C@H]([NH3+])C(=O)[O-]; InChIKey YGPSJZOEDVAXAB-QMMMGPOBSA-N

Synonyms: (2S)-4-(2-aminophenyl)-2-ammonio-4-oxobutanoate; (2S)-4-(2-aminophenyl)-2-azaniumyl-4-oxobutanoate; 3-Anthraniloyl-L-alanine

KEGG C00328; MetaCyc CPD-14736; ChEBI 57959; BiGG Lkynr

Formed in:
- H2O + N-Formylkynurenine => Formate + H+ + L-Kynurenine (rxn01437, EC 3.5.1.9)
- H2O + N-Formyl-L-kynurenine => Formate + H+ + L-Kynurenine (rxn41825, EC 3.5.1.9)
- H2O [inside] + ATP [inside] + L-Kynurenine [outside] => ADP [inside] + Phosphate [inside] + H+ [inside] + L-Kynurenine [inside] (rxn56555)
Consumed in:
- H2O + L-Kynurenine => L-Alanine + H+ + Anthranilate (rxn00728, EC 3.7.1.3)
- 2-Oxoglutarate + L-Kynurenine <=> L-Glutamate + 4-(2-Aminophenyl)-2,4-dioxobutanoate (rxn01435, EC 2.6.1.7)
- Glyoxalate + L-Kynurenine <=> Glycine + 4-(2-Aminophenyl)-2,4-dioxobutanoate (rxn01436, EC 2.6.1.63)
- NADPH + O2 + H+ + L-Kynurenine => H2O + NADP + 3-Hydroxy-L-kynurenine (rxn01438, EC 1.14.13.9)
- NADPH + O2 + H+ + L-Kynurenine => H2O + NADP + 3-Hydroxykynurenine (rxn13171, EC 1.14.13.9)
- 2-Oxoglutarate + L-Kynurenine => H2O + L-Glutamate + Kynurenate (rxn55892)
- Glyoxalate + L-Kynurenine => H2O + Glycine + Kynurenate (rxn55972)
- Pyruvate + L-Kynurenine => H2O + L-Alanine + Kynurenate (rxn55977)
- Pyruvate + L-Kynurenine <=> L-Alanine + 4-(2-Aminophenyl)-2,4-dioxobutanoate (rxn55978)
- 2-Oxobutyrate + L-Kynurenine => H2O + Kynurenate + (S)-2-Aminobutanoate (rxn56006)
- 2-Oxobutyrate + L-Kynurenine <=> 4-(2-Aminophenyl)-2,4-dioxobutanoate + (S)-2-Aminobutanoate (rxn56007)
- L-Kynurenine + Indolepyruvate => H2O + L-Tryptophan + Kynurenate (rxn56008)
- L-Kynurenine + Indolepyruvate <=> L-Tryptophan + 4-(2-Aminophenyl)-2,4-dioxobutanoate (rxn56009)
- L-Kynurenine + 2-Oxohexanoate => H2O + Kynurenate + L-Norleucine (rxn56010)
- L-Kynurenine + 2-Oxohexanoate <=> 4-(2-Aminophenyl)-2,4-dioxobutanoate + L-Norleucine (rxn56011)
- 4MOP + L-Kynurenine => H2O + L-Leucine + Kynurenate (rxn56012)
- 4MOP + L-Kynurenine <=> L-Leucine + 4-(2-Aminophenyl)-2,4-dioxobutanoate (rxn56013)
- L-Kynurenine + 2-Oxovalerate => H2O + Kynurenate + L-Norvaline (rxn56014)
- L-Kynurenine + 2-Oxovalerate <=> 4-(2-Aminophenyl)-2,4-dioxobutanoate + L-Norvaline (rxn56015)
- Oxaloacetate + L-Kynurenine => H2O + L-Aspartate + Kynurenate (rxn56016)
- Oxaloacetate + L-Kynurenine <=> L-Aspartate + 4-(2-Aminophenyl)-2,4-dioxobutanoate (rxn56017)
- Phenylpyruvate + L-Kynurenine => H2O + L-Phenylalanine + Kynurenate (rxn56018)
- Phenylpyruvate + L-Kynurenine <=> L-Phenylalanine + 4-(2-Aminophenyl)-2,4-dioxobutanoate (rxn56019)
- L-Kynurenine + p-hydroxyphenylpyruvate => H2O + L-Tyrosine + Kynurenate (rxn56020)
- L-Kynurenine + p-hydroxyphenylpyruvate <=> L-Tyrosine + 4-(2-Aminophenyl)-2,4-dioxobutanoate (rxn56021)
- L-Kynurenine + 4-methylthio 2-oxobutyrate => H2O + L-Methionine + Kynurenate (rxn56659)
- L-Kynurenine + 4-methylthio 2-oxobutyrate <=> L-Methionine + 4-(2-Aminophenyl)-2,4-dioxobutanoate (rxn56660)
- L-Kynurenine + Mercaptopyruvate => H2O + L-Cysteine + Kynurenate (rxn56661)
- L-Kynurenine + Mercaptopyruvate <=> L-Cysteine + 4-(2-Aminophenyl)-2,4-dioxobutanoate (rxn56662)
- 2-Oxoadipate + L-Kynurenine => H2O + L-2-Aminoadipate + Kynurenate (rxn56842)
- 2-Oxoadipate + L-Kynurenine <=> L-2-Aminoadipate + 4-(2-Aminophenyl)-2,4-dioxobutanoate (rxn56843)